Thyroglobulin-triiodothyronines (cpd28271) in ModelSEED biochemistry

formula C15H11I3NO3R2, charge 1; SMILES *[NH2+][C@@H](Cc1cc(I)c(Oc2ccc(O)c(I)c2)c(I)c1)C(*)=O

Synonyms: 3,3',5-triiodo-L-thyronine residue; a [thyroglobulin] L-3,5,3'-triiodothyronine; a [thyroglobulin]-triiodothyronine

MetaCyc Thyroglobulin-triiodothyronines; ChEBI 90874

Formed in:
- H2O2 + Thyroglobulin-3-5-diiodotyrosines + Thyroglobulin-3-iodotyrosines <=> 2 H2O + H+ + Thyroglobulin-aminoacrylates + Thyroglobulin-triiodothyronines (rxn20944, EC 1.11.1.8)
Consumed in:
- H2O + Thyroglobulin-triiodothyronines <=> T3 + Unspecified-Degradation-Products (rxn20948)